B3GNT4 (Homo sapiens): relations recorded in Recon X
These relations were computed from reaction records, so a cited paper may support only one of the underlying steps.

B3GNT4 catalyses a step that follows the step catalysed by B4GALT1 [PMID 1903938, 3094506, 3144273, 9405390, 9405606, 9435216 and 6 more]; B4GALT5 [PMID 1903938, 3094506, 3144273, 9405390, 9405606, 9435216 and 6 more]; SLC35D2 [PMID 9405606, 9417100, 10393322, 10747980, 11042166, 11283017 and 9 more]; ST3GAL1 [PMID 7901202, 8027041, 8288606, 8920913, 9405606, 10504389 and 6 more]; ST3GAL2 [PMID 7901202, 8027041, 8288606, 8920913, 9405606, 10504389 and 6 more].
B3GNT4 catalyses a step that precedes the step catalysed by B4GALT1 [PMID 1903938, 3094506, 3144273, 9405390, 9405606, 9435216 and 6 more]; B4GALT5 [PMID 1903938, 3094506, 3144273, 9405390, 9405606, 9435216 and 6 more]; CHST2 [PMID 9405606, 9722682, 10330415, 10491328, 10747980, 10913333 and 8 more]; CHST4 [PMID 9405606, 9722682, 10330415, 10491328, 10747980, 10913333 and 8 more]; CHST6 [PMID 9405606, 9722682, 10330415, 10491328, 10747980, 10913333 and 8 more]; ENTPD4 [PMID 9405606, 9556635, 10393803, 10747980, 10858452, 11042166 and 4 more].
B3GNT4 controls consumption of UDP-N-acetyl-alpha-D-glucosamine(2-) [PMID 9405606, 9417100, 10747980, 11042166, 11283017, 11821425 and 6 more].
B3GNT4 controls production of UDP(3-) [PMID 9405606, 9417100, 10747980, 11042166, 11283017, 11821425 and 6 more].